Reaction: N-acetyl-D-mannosamine (MNXM1105881) [side 1] = N-acetyl-D-mannosamine (MNXM1105881) [side 2]
Mass and charge balanced. Transport between compartments.

The same reaction in each source database:
- BiGG: N-Acetyl-D-mannosamine [periplasm] = N-Acetyl-D-mannosamine [extracellular]
- BiGG: N-Acetyl-D-mannosamine [model boundary] = N-Acetyl-D-mannosamine [extracellular]
- BiGG: N-Acetyl-D-mannosamine [extracellular] = N-Acetyl-D-mannosamine [endoplasmic reticulum]
- ModelSEED: N-Acetyl-D-mannosamine [inside] = N-Acetyl-D-mannosamine [outside]
- VMH: N-acetyl-D-mannosamine [extracellular] => N-acetyl-D-mannosamine [periplasm]
- VMH: N-acetyl-D-mannosamine [endoplasmic reticulum] => N-acetyl-D-mannosamine [extracellular]

Names: N-acetyl-D-mannosamine transport via diffusion (extracellular to periplasm); N-Acetyl-D-mannosamine exchange; Postulated transport reaction; ACMANAtex; N-acetyl-D-mannosamine transport via diffusion

Source identifiers: BiGG ACMANAtex, BiGG EX_acmana_e, BiGG r0968, ModelSEED rxn08047, VMH ACMANAtex, VMH r0968
MetaNetX MNXR190539
